D-gluconate degradation in Gluconobacter oxydans (strain 621H) (Gluconobacter suboxydans)

Class: Carbohydrate acid metabolism

Member: Gluconokinase, gene GOX1709, UniProt Q5FQ97, EC 2.7.1.12
  D-gluconate + ATP = 6-phospho-D-gluconate + ADP + H(+) [RHEA:19433] PMID:20676631
  Regulation: Activated by magnesium.
  Function: Phosphorylates gluconate to 6-phosphogluconate.
  Evidence for the pathway: experimental (PMID:20676631)
